pirfenidone
Mesocricetus auratus, Comparative Toxicogenomics Database, MeSH C093844

Interactions in context:
- pirfenidone inhibits the reaction [Amiodarone results in increased expression of TGFB1 mRNA] (PMID 12832656)
